Reaction: H2O + Dihalomethane <-> HX + Formaldehyde (SABIO-RK)

Methylophilus sp.: dichloromethane dehalogenase (EC 4.5.1.3), dcmA (P43387). Source: Analysis of the kinetic mechanism of haloalkane conjugation by mammalian theta-class glutathione transferases (PMID 14615977).
  Dihalomethane + H2O => Formaldehyde + HX; cofactor Reduced glutathione
  Dihalomethane + H2O => HX + Formaldehyde; cofactor Reduced glutathione; kcat/Km(Dihalomethane) 25 M^-1 s^-1, kcat 0.07667 s^-1, concentration(Reduced glutathione) 0.002 M, Km(Dihalomethane) 0.0015 M, concentration(Dihalomethane) 0 to 0.025 M
  Dihalomethane + H2O => Formaldehyde + HX; cofactor Reduced glutathione; concentration(Dihalomethane) 0 to 0.025 M, kcat 0.06833 s^-1, kcat/Km(Dihalomethane) 243.3 M^-1 s^-1, Km(Dihalomethane) 0.00028 M, concentration(Reduced glutathione) 0.002 M